Pathway figure: Computational modelling of the receptor-tyrosine-kinase-activated MAPK pathway
Paper: Computational modelling of the receptor-tyrosine-kinase-activated MAPK pathway. Richard J. Orton, et al. Biochem J. 2005 Dec 1;392(Pt 2):249-261. PMC1316260, Figure 6
Text mining of the figure suggests these Homo sapiens genes: EGF, PLCG1, SHE

Caption: This schematic representation of a model of EGFR signalling mediated by adaptor and target proteins is taken from Figure 1 of [] and is reproduced with the permission of the American Society for Biochemistry and Molecular Biology. © 1999.
